Complex: High-throughput cluster 173
Organism: Saccharomyces cerevisiae S288C
Source: YHTP2008, clusters from affinity purification and mass spectrometry

Subunits:
HMS1
NUP170
NUP53

Related known complex: Nuclear pore complex (NPC)